# Monoalkylglycero-3-phosphoinositol

SwissLipids class SLM:000055206.
Abbreviation: LPI(O-)
Synonyms: Lysophosphatidylinositol (O-)
Parent class: Glycerophosphoinositols
Formula: C9H16O11PR2
SMILES: OC1C(O)C(O)C(OP([O-])(=O)OCC(CO[*])O[*])C(O)C1O
ChEBI: CHEBI:78871
Subclasses: 1-O-alkylglycero-3-phosphoinositol; 1-O-(alk-1-enyl)-glycero-3-phosphoinositol
Lipid structures in the class: 56